Regulon: FMN regulon
Species: Anoxybacillus flavithermus WK1
Database: RegPrecise 3
Biological process: Riboflavin biosynthesis
Effector: Flavin mononucleotide
Regulator family: RF00050
Regulog: FMN - Bacillales
Regulator type: RNA regulatory element
Size: 4 genes in 1 operons
Method: comparative genomics reconstruction; positions are relative to the first gene's start codon

Regulated operons:
Operon ribD-ribE-ribBA-ribH
  Element: GCATCCTTCGGGGCA... at -273 (score 120.9)
  ribD (Aflv_1015): Diaminohydroxyphosphoribosylaminopyrimidine deaminase (EC 3.5.4.26) / 5-amino-6-(5-phosphoribosylamino)uracil reductase (EC 1.1.1.193)
  ribE (Aflv_1016): Riboflavin synthase alpha chain (EC 2.5.1.9)
  ribBA (Aflv_1017): 3,4-dihydroxy-2-butanone 4-phosphate synthase / GTP cyclohydrolase II (EC 3.5.4.25)
  ribH (Aflv_1018): 6,7-dimethyl-8-ribityllumazine synthase (EC 2.5.1.9)
